# Mad (Mothers against dpp)

Organism: Drosophila melanogaster
Source: DroID transcription factor to gene interactions

Targets from REDfly-18-JAN-11 (9):
- Dll (Distal-less)
- Ance (Angiotensin converting enzyme)
- Dad (Daughters against dpp)
- tin (tinman)
- salm (spalt major)
- vg (vestigial)
- hry (hairy)
- C15 (C15)
- bap (bagpipe)

Targets from modENCODE-24-JAN-11 (97):
- Akap200 (A kinase anchor protein 200)
- Akt (Akt kinase)
- alphaTub84B (alpha-Tubulin at 84B)
- Bacc (Bacchus)
- bnb (bangles and beads)
- bowl (brother of odd with entrails limited)
- Brd (Bearded)
- btsz (bitesize)
- Ca-alpha1T (Ca[2+]-channel protein alpha[[1]] subunit T)
- CG10035 (uncharacterized protein)
- CG12581 (uncharacterized protein)
- CG13465 (uncharacterized protein)
- CG13894 (uncharacterized protein)
- CG14422 (uncharacterized protein)
- CG14785 (uncharacterized protein)
- CG15480 (uncharacterized protein)
- CG17141 (uncharacterized protein)
- CG1850 (uncharacterized protein)
- CG2006 (uncharacterized protein)
- CG2321 (uncharacterized protein)
- CG30350 (uncharacterized protein)
- CG30394 (uncharacterized protein)
- CG31637 (uncharacterized protein)
- CG3655 (uncharacterized protein)
- CG6184 (uncharacterized protein)
- CG6294 (uncharacterized protein)
- CG6299 (uncharacterized protein)
- CG9107 (uncharacterized protein)
- chic (chickadee)
- corto (corto)
- CycB3 (Cyclin B3)
- danr (distal antenna-related)
- disco (disconnected)
- Doc1 (Dorsocross1)
- dom (domino)
- Dtg (Dpp target gene)
- E(spl)m4-BFM (Enhancer of split m4, Bearded family member)
- fax (failed axon connections)
- FBgn0004364
- FBgn0033359
- Hakai (hakai)
- ham (hamlet)
- IPIP (Inositol phosphatase interacting protein)
- Mical (Molecule interacting with CasL)
- mir-10 (mir-10 stem loop)
- mir-11 (mir-11 stem loop)
- mir-13a (mir-13a stem loop)
- mir-13b-1 (mir-13b-1 stem loop)
- mir-13b-2 (mir-13b-2 stem loop)
- mir-184 (mir-184 stem loop)
- mir-2a-1 (mir-2a-1 stem loop)
- mir-2a-2 (mir-2a-2 stem loop)
- mir-2b-1 (mir-2b-1 stem loop)
- mir-2b-2 (mir-2b-2 stem loop)
- mir-2c (mir-2c stem loop)
- mir-308 (mir-308 stem loop)
- mir-6-1 (mir-6-1 stem loop)
- mir-6-2 (mir-6-2 stem loop)
- mir-6-3 (mir-6-3 stem loop)
- mir-9a (mir-9a stem loop)
- mir-9b (mir-9b stem loop)
- mir-9c (mir-9c stem loop)
- mir-ban (bantam)
- Mlc-c (Myosin light chain cytoplasmic)
- nht (no hitter)
- nvy (nervy)
- Ocho (ocho)
- odd (odd skipped)
- Pop1 (POP1 ribonuclease P/MRP subunit)
- Ppa (Partner of paired)
- ppk7 (pickpocket 7)
- PPO2 (Prophenoloxidase 2)
- pros (prospero)
- Psc (Posterior sex combs)
- psq (pipsqueak)
- ras (raspberry)
- RhoGAP18B (Rho GTPase activating protein at 18B)
- rt (rotated abdomen)
- run (runt)
- sca (scabrous)
- Set (Set)
- shn (schnurri)
- shtd (shattered)
- slmo (slowmo)
- snRNP-U1-70K (small ribonucleoprotein particle U1 subunit 70K)
- SoxN (SoxNeuro)
- sta (stubarista)
- stx (stuxnet)
- Tom (Twin of m4)
- Tpi (Triose phosphate isomerase)
- tup (tailup)
- Ucp4B (Uncoupling protein 4B)
- Ucp4C (Uncoupling protein 4C)
- upd1 (unpaired 1)
- upd2 (unpaired 2)
- wech (wech)
- zld (zelda)

Targets from modENCODE-24-JAN-11,REDfly-18-JAN-11 (3):
zen, brk, dpp
